PPIE: pathway-derived functional interactions
Reactome functional interaction network. Organism: Homo sapiens.

- PPIE acts on [catalysis, same complex, shared input] C9ORF78, CACTIN, CASC3, CWC25, CWF19L2, DDX41, DHX35, DHX38, DHX8, FAM32A, FAM50A, GCFC2, GPATCH1, LENG1, MAGOH, MAGOHB, NKAP, NSRP1, PPIG, PPIL4, PPWD1, PRKRIP1, PRPF18, RBM8A, SDE2, SLU7, STEEP1, SYF2, TFIP11, UPF3B, WDR70, YJU2.
- PPIE acts on and is acted on by [catalysis, same complex, shared input] DHX15.
- PPIE is acted on by [activation] ELL.
- PPIE is acted on by [catalysis, same complex, shared input] ACIN1, ALYREF, BUD13, CDC40, CHERP, DDX23, DDX39B, DDX42, DDX46, DDX5, DHX9, EFTUD2, FUS, GTF2F1, GTF2F2, HNRNPA1, HNRNPA2B1, HNRNPA3, HNRNPC, HNRNPD, HNRNPF, HNRNPH1, HNRNPH2, HNRNPK, HNRNPL, HNRNPM, HNRNPR, HNRNPU, MFAP1, MTREX, NCBP1, NCBP2, PCBP1, PCBP2, PHF5A, PNN, POLR2A, POLR2B, POLR2C, POLR2D, POLR2E, POLR2F, POLR2G, POLR2H, POLR2I, POLR2J, POLR2K, POLR2L, PQBP1, PRPF6, PRPF8, PTBP1, PUF60, RBM10, RBM17, RBMX, RBMX2, RNPS1, SAP18, SF3A1, SF3A2, SF3A3, SF3B1, SF3B2, SF3B3, SF3B4, SF3B5, SF3B6, SMNDC1, SNIP1, SNRNP200, SNRNP40, SNRPA1, SNRPB, SNRPB2, SNRPD1, SNRPD2, SNRPD3, SNRPE, SNRPF, SNRPG, SNRPN, SRRM1, SRRM2, SRRT, SRSF1, SRSF10, SRSF11, SRSF12, SRSF2, SRSF3, SRSF4, SRSF5, SRSF6, SRSF7, SRSF8, SRSF9, TRA2B, TXNL4A, U2AF1, U2AF1L4, U2AF2, U2SURP, WBP11, YBX1.
- PPIE is acted on by [catalysis, shared input] IK, PRPF38A, SMU1, TCERG1, UBL5, WBP4, ZMAT2.
- PPIE is acted on by [catalysis] LIG1, LIG3, XRCC1.
- PPIE is functionally linked, without direction, to [same complex, shared input] BCAS2, CCDC12, CCNH, CDC5L, CDK7, CTNNBL1, CUL4A, CUL4B, CWC15, CWC22, CWC27, DDB1, DHX16, EIF4A3, ERCC1, ERCC2, ERCC3, ERCC4, ERCC5, ERCC6, ERCC8, GPKOW, GTF2H1, GTF2H2, GTF2H3, GTF2H4, GTF2H5, HSPA8, MNAT1, PCNA, PLRG1, POLD1, POLD2, POLD3, POLD4, POLK, PPIL1, PPIL2, PPIL3, PRPF19, RBX1, RFC1, RFC2, RFC3, RFC4, RFC5, RNF113A, RPA1, RPA2, RPA3, RPS27A, TCEA1, UBA52, UBB, UBC, USP7, UVSSA, XPA.
- PPIE is functionally linked, without direction, to [same complex] AQR, BUD31, CCAR1, CD2BP2, CLP1, CPSF1, CPSF2, CPSF3, CPSF4, CPSF6, CPSF7, CRNKL1, CSTF1, CSTF2, CSTF2T, CSTF3, DNAJC8, ELAVL1, ELAVL2, FIP1L1, HNRNPA0, HNRNPUL1, ISY1, NUDT21, PABPN1, PAPOLA, PCF11, PRCC, RBM22, RBM5, SNW1, SUGP1, SYMPK, WDR33, XAB2, ZNF830.